2-phenylacetylenesulfonamide
Danio rerio, Comparative Toxicogenomics Database, MeSH C545747

Interactions in context:
- 2-phenylacetylenesulfonamide inhibits the reaction [N-(1,3-dimethylbutyl)-N'-phenyl-p-phenylenediamine quinone results in increased expression of FAS mRNA] (PMID 38311157)

Effects on cell and tissue processes:
- 2-phenylacetylenesulfonamide inhibits the reaction [N-(1,3-dimethylbutyl)-N'-phenyl-p-phenylenediamine quinone results in increased positive regulation of apoptotic process], in Embryo, Nonmammalian, Heart (PMID 38311157)
- 2-phenylacetylenesulfonamide inhibits the reaction [N-(1,3-dimethylbutyl)-N'-phenyl-p-phenylenediamine quinone results in increased positive regulation of extrinsic apoptotic signaling pathway], in Embryo, Nonmammalian, Heart (PMID 38311157)
